RHEA:45996: D-amino acid dehydrogenase (quinone)

Enzyme classification: EC 1.4.5.1, D-amino acid dehydrogenase (quinone)
Equation: a D-alpha-amino acid + a quinone + H2O = a 2-oxocarboxylate + a quinol + NH4(+)
Left side:
- a D-alpha-amino acid [D-α-amino acid zwitterion]: CHEBI:59871; formula C2H4NO2R, charge 0; SMILES *[C@@H]([NH3+])C(=O)[O-]
- a quinone [1,4-benzoquinones]: CHEBI:132124; formula C6O2R4, charge 0; SMILES [1*]C1=C([2*])C(=O)C([3*])=C([4*])C1=O
- H2O [water]: CHEBI:15377; formula H2O, charge 0; SMILES O
Right side:
- a 2-oxocarboxylate [2-oxo monocarboxylic acid anion]: CHEBI:35179; formula C2O3R, charge -1; SMILES [1*]C(=O)C(=O)[O-]
- a quinol [hydroquinones]: CHEBI:24646; formula C6H2O2R4, charge 0; SMILES [1*]c1c([2*])c(O)c([3*])c([4*])c1O
- NH4(+) [ammonium]: CHEBI:28938; formula H4N, charge 1; SMILES [NH4+]
Reaction SMILES (left to right): *[C@@H]([NH3+])C(=O)[O-].[1*]C1=C([2*])C(=O)C([3*])=C([4*])C1=O.[H]O[H]>>[1*]C(=O)C(=O)[O-].[1*]C1=C(O)C([4*])=C([3*])C(O)=C1[2*].[H][N+]([H])([H])[H]
Status: approved, chemically balanced.
Gene Ontology function: GO:0008718 D-amino-acid dehydrogenase activity
Cross-references: EcoCyc RXN-11193; MetaCyc RXN-11193; KEGG R09493
Specific form of: a D-alpha-amino acid + A + H2O = a 2-oxocarboxylate + AH2 + NH4(+) (RHEA:18125)

Enzymes curated in Swiss-Prot (3 proteins, 3 organisms):
- Helicobacter pylori (Campylobacter pylori): dadA, D-amino acid dehydrogenase (A3KEZ1; experimental; PMID:19212808)
- Helicobacter pylori (strain ATCC 700392 / 26695) (Campylobacter pylori): dadA, D-amino acid dehydrogenase (O25597; by similarity)
- Helicobacter pylori (strain J99 / ATCC 700824) (Campylobacter pylori J99): dadA, D-amino acid dehydrogenase (Q9ZKQ7; by similarity)

Literature: PMID:6102989, PMID:19212808
